Compound: 1,5-Anhydro-D-fructose
KEGG compound C06485

Properties:
- Formula: C6H10O5
- Exact mass: 162.0528
- Mol weight: 162.14

Reactions:
- 1,5-Anhydro-D-glucitol + NADP+ <=> 1,5-Anhydro-D-fructose + NADPH + H+ (R05682, EC 1.1.1.263)
- 1,5-Anhydro-D-mannitol + NADP+ <=> 1,5-Anhydro-D-fructose + NADPH + H+ (R08194, EC 1.1.1.292)
- 1,5-Anhydro-D-fructose <=> 1,5-Anhydro-4-deoxy-D-glycero-hex-3-en-2-ulose + H2O (R09694, EC 4.2.1.110, 4.2.1.111)
- 1,5-Anhydro-D-fructose <=> 2-Hydroxy-2-(hydroxymethyl)-2H-pyran-3(6H)-one + H2O (R09696, EC 4.2.1.110)

Cross-references:
- CAS: 75414-43-6
- PubChem: 8716
- ChEBI: 16715
- PDB-CCD: NHF[PDBj]
- J-GLOBAL: J398.667E
